Organism: Schistosoma mansoni (Blood fluke)

Sub-pathway: D-glyceraldehyde 3-phosphate and glycerone phosphate from D-glucose
Step 1 of 4: Hexokinase, UniProt Q26609, EC 2.7.1.1
  a D-hexose + ATP => a D-hexose 6-phosphate + ADP + H(+) [RHEA:22740]
  D-mannose + ATP => D-mannose 6-phosphate + ADP + H(+) [RHEA:11028]
  D-fructose + ATP => D-fructose 6-phosphate + ADP + H(+) [RHEA:16125]
  D-glucose + ATP => D-glucose 6-phosphate + ADP + H(+) [RHEA:17825]
  Function: Catalyzes the phosphorylation of various hexoses to hexose 6-phosphate.
  Evidence for the pathway: by similarity
Step 3 of 4: ATP-dependent 6-phosphofructokinase, gene PFK, UniProt Q27778, EC 2.7.1.11
  beta-D-fructose 6-phosphate + ATP = beta-D-fructose 1,6-bisphosphate + ADP + H(+) [RHEA:16109] PMID:7984171, PMID:8898332
  Cofactors: Mg(2+)
  Regulation: Allosterically activated by ADP, AMP, or fructose 2,6-bisphosphate, and allosterically inhibited by ATP or citrate.
  Location: Cytoplasm
  Evidence for the pathway: by sequence model
Step 4 of 4: Fructose-bisphosphate aldolase, UniProt P53442, EC 4.1.2.13
  beta-D-fructose 1,6-bisphosphate = D-glyceraldehyde 3-phosphate + dihydroxyacetone phosphate [RHEA:14729]

Sub-pathway: D-glyceraldehyde 3-phosphate from glycerone phosphate
Step 1 of 1: Triosephosphate isomerase, gene TPI, UniProt P48501, EC 5.3.1.1
  D-glyceraldehyde 3-phosphate = dihydroxyacetone phosphate [RHEA:18585]
  Location: Cytoplasm

Sub-pathway: pyruvate from D-glyceraldehyde 3-phosphate
Step 1 of 5: Glyceraldehyde-3-phosphate dehydrogenase, UniProt P20287, EC 1.2.1.12
  D-glyceraldehyde 3-phosphate + phosphate + NAD(+) = (2R)-3-phospho-glyceroyl phosphate + NADH + H(+) [RHEA:10300]
  Location: Tegument membrane
  Function: This antigen is associated with human resistance to schistosomiasis.
Step 2 of 5: Phosphoglycerate kinase, gene PGK, UniProt P41759, EC 2.7.2.3
  (2R)-3-phospho-glyceroyl phosphate + ADP => (2R)-3-phosphoglycerate + ATP [RHEA:14801] PMID:7477104
  Cofactors: Mg(2+)
Step 3 of 5: 2,3-bisphosphoglycerate-dependent phosphoglycerate mutase, gene Smp_096760, UniProt G4VJD5, EC 5.4.2.11
  (2R)-2-phosphoglycerate = (2R)-3-phosphoglycerate [RHEA:15901] PMID:36083036
  Regulation: Strongly activated by 2,3-bisphosphoglycerate (2,3-BPG). Inhibited by vanadate in a dose-dependent manner.
  Location: Tegument
  Evidence for the pathway: curator inference (PMID:36083036)
Step 4 of 5: Enolase, gene ENO, UniProt Q27877, EC 4.2.1.11
  (2R)-2-phosphoglycerate = phosphoenolpyruvate + H2O [RHEA:10164]
  Cofactors: Mg(2+)
  Location: Cytoplasm

Pathway: glycolysis (carbohydrate degradation) in Schistosoma mansoni (Blood fluke).
